A compound

Properties:
* Formula: C41H68N7O17P3S
* Exact mass: 1055.3605
* Mol weight: 1056.0016

Reactions:
* (11Z,14Z)-Icosadienoyl-CoA + Reduced acceptor + Oxygen <=> this compound + Acceptor + 2 H2O (R11057, EC 1.14.19.37)

The compound described above: (5Z,11Z,14Z)-Icosa-5,11,14-trienoyl-CoA
KEGG compound C21082

Cross-references:
* PubChem: 295369344
